References for The Macrocyclic Oligocholate (Oligocholate) Family (TC 1.D.29)

Cho, H. and Y. Zhao. (2011). Translocation of hydrophilic molecules across lipid bilayers by salt-bridged oligocholates. Langmuir 27: 4936-4944.
Cho, H., L. Widanapathirana, and Y. Zhao. (2011). Water-templated transmembrane nanopores from shape-persistent oligocholate macrocycles. J. Am. Chem. Soc. 133: 141-147.
Widanapathirana L. and Zhao Y. (2012). Effects of amphiphile topology on the aggregation of oligocholates in lipid membranes: macrocyclic versus linear amphiphiles. Langmuir. 28(21):8165-73.
Widanapathirana, L. and Y. Zhao. (2012). Aromatically functionalized cyclic tricholate macrocycles: aggregation, transmembrane pore formation, flexibility, and cooperativity. J Org Chem 77: 4679-4687.